RHEA:72175: 5alpha-androstane-3alpha,17beta-diol 3-O-(beta-D-glucuronate)(out) + glutarate(in) = 5alpha-androstane-3alpha,17beta-diol 3-O-(beta-D-glucuronate)(in) + glutarate(out)

Left side:
- 5alpha-androstane-3alpha,17beta-diol 3-O-(beta-D-glucuronate) [5α-androstane-3α,17β-diol 3-glucosiduronate(1−)] (outside): CHEBI:191859; formula C25H39O8, charge -1; SMILES C[C@]12CC[C@@H](O[C@@H]3O[C@H](C(=O)[O-])[C@@H](O)[C@H](O)[C@H]3O)C[C@@H]1CC[C@@H]1[C@@H]2CC[C@]2(C)[C@@H](O)CC[C@@H]12
- glutarate [glutarate(2−)] (inside): CHEBI:30921; formula C5H6O4, charge -2; SMILES O=C([O-])CCCC(=O)[O-]
Right side:
- 5alpha-androstane-3alpha,17beta-diol 3-O-(beta-D-glucuronate) [5α-androstane-3α,17β-diol 3-glucosiduronate(1−)] (inside): CHEBI:191859; formula C25H39O8, charge -1; SMILES C[C@]12CC[C@@H](O[C@@H]3O[C@H](C(=O)[O-])[C@@H](O)[C@H](O)[C@H]3O)C[C@@H]1CC[C@@H]1[C@@H]2CC[C@]2(C)[C@@H](O)CC[C@@H]12
- glutarate [glutarate(2−)] (outside): CHEBI:30921; formula C5H6O4, charge -2; SMILES O=C([O-])CCCC(=O)[O-]
Reaction SMILES (left to right): [H][C@@]12CC[C@]3([H])[C@]([H])(CC[C@]4(C)[C@@H](O)CC[C@@]34[H])[C@@]1(C)CC[C@@H](O[C@@H]1O[C@H](C(=O)[O-])[C@@H](O)[C@H](O)[C@H]1O)C2.O=C([O-])CCCC(=O)[O-]>>[H][C@@]12CC[C@]3([H])[C@]([H])(CC[C@]4(C)[C@@H](O)CC[C@@]34[H])[C@@]1(C)CC[C@@H](O[C@@H]1O[C@H](C(=O)[O-])[C@@H](O)[C@H](O)[C@H]1O)C2.O=C([O-])CCCC(=O)[O-]
Status: approved, transport across a membrane, chemically balanced.

Enzymes curated in Swiss-Prot (4 proteins, 4 organisms):
- Homo sapiens (Human): SLC22A24, Steroid transmembrane transporter SLC22A24 (Q8N4F4; curator inference; PMID:31553721)
- Microcebus murinus (Gray mouse lemur) (Lemur murinus): SLC22A24, Steroid transmembrane transporter SLC22A24 (A0A8B7HA97; curator inference; PMID:31553721)
- Oryctolagus cuniculus (Rabbit): SLC22A24, Steroid transmembrane transporter SLC22A24 (G1SZD9; curator inference; PMID:31553721)
- Pongo abelii (Sumatran orangutan) (Pongo pygmaeus abelii): SLC22A24, Steroid transmembrane transporter SLC22A24 (Q5RC45; by similarity)

Literature: PMID:31553721
